Organism: Homo sapiens

Regulation collected from pathway and interaction resources:
- FOXP3 (Forkhead box protein P3) regulates transcription of [this gene product] [HTRIdb; PMID 20554955]

Intercellular roles and location: plasma membrane, receptor

Target: TRAV23DV6
Identifier: A0A075B6W5
Protein name: T cell receptor alpha variable 23/delta variable 6